Caption: Working models for highly complex effector-mediated feedback systems of the shikimate and AAA pathways in different tissues of Arabidopsis. Different isoforms of plant DHS enzymes are subjected to highly complex effector-mediated feedback regulation in a tissue-specific manner. (A) In mature leave tissues, total DHS activity is mainly governed by AthDHS1 and AthDHS3 enzymes, which are not directly inhibited by AAAs. Chorismate strongly inhibits AthDHS1 and AthDHS3, which is offset by arogenate. (B) In young etiolated/de-etiolated seedlings, the AAA-inhibited AthDHS2 isoform is dominantly expressed and directly inhibited by Tyr and Trp. Chorismate and arogenate also inhibit AthDHS2. In both tissues, Phe has no regulatory effects on plant DHSs but caffeate and its derivatives act as strong inhibitors for all AthDHS isoforms, likely coordinating the shikimate and Phe phenylpropanoid biosynthesis. Blue and pink lines represent feedback inhibition of AthDHS1/3 and AthDHS2 enzymes, respectively, by the indicated effectors. Gray lines with an arrowhead and hash indicate known feedback activation and inhibition, respectively, of AS, CM, TyrA, and ADT enzymes. DHS, 3-deoxy-D-arabino- heptulosonate 7-phosphate synthase; AS, anthranilate synthase; CM, chorismate mutase; TyrA, arogenate dehydrogenase; ADT, arogenate dehydratase; E4P, D-erythrose 4-phosphate; PEP, phosphoenolpyruvate.
Paper: The entry reaction of the plant shikimate pathway is subjected to highly complex metabolite-mediated regulation. Ryo Yokoyama, et al. Plant Cell. 2021 Mar;33(3):671-696. PMC8136874, F10
Pathway figure: Entry reaction of the plant shikimate pathway is subjected to highly complex metabolite-mediated regulation
